Organism: Homo sapiens
Source: CORUM
Cell line: HEK93T cells
Purification: fluorescence polarization spectroscopy; fluorescent resonance energy transfer
Reference: PMID 25944901

Subunits (2):
- SLC35A2 (solute carrier family 35 member A2): UDP-galactose translocator
- MGAT4B (alpha-1,3-mannosyl-glycoprotein 4-beta-N-acetylglucosaminyltransferase B): Alpha-1,3-mannosyl-glycoprotein 4-beta-N-acetylglucosaminyltransferase B

Complex: MGAT4B-SLC35A2(splice variant 2) complex
One of the subunits in this complex is a splice variant 1 of SLC35A2 protein.
Synonyms: MGAT4B-UGT1 complex
Functions: Golgi membrane; UDP-galactose transmembrane transport
